Glyctk (MGI:MGI:2444085)
Organism: Mus musculus
Type: Gene Ontology causal activity model

Other statements:
- Glyctk (located in mitochondrion) [high throughput direct assay: PMID 18614015]